Sphing-4-8-10-trienine-ceramides (cpd36540) in ModelSEED biochemistry

formula C19H32NO3R, charge 0; SMILES *C(=O)N[C@@H](CO)[C@H](O)/C=C/CC/C=C/C=C/CCCCCCC

Synonyms: (4E,8E,10E)-sphinga-4,8,10-trienine ceramide; N-acyl-(4E,8E,10E)-sphingatrienine; a (4E,8E,10E)-sphinga-4,8,10-trienine ceramide

MetaCyc Sphing-4-8-10-trienine-ceramides; ChEBI 86294

Formed in:
- O2 + 2 H+ + 2 FERROCYTOCHROME-B5 + Sphinga-4E-8E-dienine-Ceramides <=> 2 H2O + 2 FERRICYTOCHROME-B5 + Sphing-4-8-10-trienine-ceramides (rxn48245, EC 1.14.19.19)
- O2 + 2 H+ + Sphinga-4E-8E-dienine-Ceramides + 2 Fe(II)-[cytochrome b5] <=> 2 H2O + Sphing-4-8-10-trienine-ceramides + 2 Fe(III)-[cytochrome b5] (rxn52306)